An enzyme

## Reaction
  pyruvate + [dihydrolipoyllysine-residue acetyltransferase] lipoyllysine = [dihydrolipoyllysine-residue acetyltransferase] S-acetyldihydrolipoyllysine + CO2

## Reactions in KEGG
  Pyruvate + Thiamin diphosphate <=> 2-(alpha-Hydroxyethyl)thiamine diphosphate + CO2 (R00014)
  2-(alpha-Hydroxyethyl)thiamine diphosphate + Enzyme N6-(lipoyl)lysine <=> [Dihydrolipoyllysine-residue acetyltransferase] S-acetyldihydrolipoyllysine + Thiamin diphosphate (R03270)
  Pyruvate + Enzyme N6-(lipoyl)lysine <=> [Dihydrolipoyllysine-residue acetyltransferase] S-acetyldihydrolipoyllysine + CO2 (R01699)

## Substrates
  pyruvate; [dihydrolipoyllysine-residue acetyltransferase] lipoyllysine

## Products
  [dihydrolipoyllysine-residue acetyltransferase] S-acetyldihydrolipoyllysine; CO2

## Pathways
  Glycolysis / Gluconeogenesis (map00010)
  Citrate cycle (TCA cycle) (map00020)
  Pyruvate metabolism (map00620)
  Lipoic acid metabolism (map00785)
  Biosynthesis of secondary metabolites (map01110)
  Microbial metabolism in diverse environments (map01120)

The enzyme described above: pyruvate dehydrogenase (acetyl-transferring)
EC 1.2.4.1
Class: Oxidoreductases > Acting on the aldehyde or oxo group of donors > With a disulfide as acceptor
Systematic name: pyruvate:[dihydrolipoyllysine-residue acetyltransferase]-lipoyllysine 2-oxidoreductase (decarboxylating, acceptor-acetylating)
Also called: pyruvate decarboxylase (ambiguous); pyruvate dehydrogenase (ambiguous); pyruvate dehydrogenase (lipoamide); pyruvate:lipoamide 2-oxidoreductase (decarboxylating and acceptor-acetylating); pyruvic acid dehydrogenase; pyruvic dehydrogenase (ambiguous)

## Comment
  Contains thiamine diphosphate. It is a component (in multiple copies) of the multienzyme pyruvate dehydrogenase complex, EC 1.2.1.104, in which it is bound to a core of molecules of EC 2.3.1.12, dihydrolipoyllysine-residue acetyltransferase, which also binds multiple copies of EC 1.8.1.4, dihydrolipoyl dehydrogenase. It does not act on free lipoamide or lipoyllysine, but only on the lipoyllysine residue in EC 2.3.1.12.

## Orthologs
  pyruvate dehydrogenase E1 component subunit beta (PDHB, pdhB, K00162): human PDHB; budding yeast PDB1; Arabidopsis PDH-E1_BETA, AT2G34590, MAB1
  pyruvate dehydrogenase E1 component subunit alpha (PDHA, pdhA, K00161): human PDHA1, PDHA2; budding yeast PDA1; Arabidopsis PDH-E1_ALPHA, IAR4, E1_ALPHA
  pyruvate dehydrogenase E1 component (aceE, K00163): E. coli aceE

## History
  EC 1.2.4.1 created 1961, modified 2003

## References
  OCHOA S. Enzymic mechanisms in the citric acid cycle. Adv Enzymol Relat Subj Biochem 15:183-270 (1954) PMID:13158180
  SCRIBA P and HOLZER H. [Production of alpha-hydroxyethyl-2-thiamine pyrophosphate with pyruvate oxidase from pig heart muscle.] Biochem Z 334:473-86 (1961) PMID:13749426
  Perham RN. Swinging arms and swinging domains in multifunctional enzymes: catalytic machines for multistep reactions. Annu Rev Biochem 69:961-1004 (2000) PMID:10966480
